Pathway figure: Fibrinogen-like protein 1 (FGL1): the next immune checkpoint target
Paper: Fibrinogen-like protein 1 (FGL1): the next immune checkpoint target. Wenjing Qian, et al. J Hematol Oncol. 2021;14:147. PMC8444356, F5
Automatic matches of the figure's words to Homo sapiens gene names (unchecked): LAG3, PDCD1, RPL17, CD274, FGL1, ITK, SLC22A3

Caption: Combined use of antibodies targeting PD-1/PD-L1 and FGL1/LAG3 in the tumor microenvironment. The PD-1/P-L1 and FGL1/LAG3 signaling pathways can be inhibited by the corresponding antibodies, leading to the reactivation of nonactive T cells, while downstream pathways and phenotypes associated with tumor cell progression are weakened. In addition to TILs, MDSCs, TAMs (M2) and Tregs in the TME are known to mediate antitumor immunity through the PD-1/PD-L1 pathway, but their roles in the FGL1/LAG3 pathway remain to be determined
